Pyrimidifen
KEGG compound C18603

Properties:
Formula: C20H28ClN3O2
Exact mass: 377.1870
Mol weight: 377.91

Classification:
Pesticides > Pesticides > Insecticides > Acaricides

Cross-references:
CAS: 105779-78-0
PubChem: 124489277
ChEBI: 38604
